Organism: Homo sapiens
Source: UniProt location, location

Members (457):
- A4GALT, A4GNT, ABCA12, ABCA5, ABCA6, ABCA7, ABCB6, ABCG1, ACBD3, ACER2, ACER3, ADAM10, AGTRAP, AP1G2, AP3D1, APOO, ARCN1, ARF1, ARFGAP2, ARFGAP3, ARHGAP21, ARHGAP32, ARL1, ARL3, ARMH3, ASAH2, ATF6, ATL1, ATP8A2, B3GALNT1, B3GALNT2, B3GALT1, B3GALT2, B3GALT4, B3GALT5, B3GALT9, B3GAT1, B3GAT2, B3GAT3, B3GNT2, B3GNT3, B3GNT4, B3GNT5, B3GNT6, B3GNT7, B3GNT8, B3GNT9, B4GALNT1, B4GALT4, B4GAT1
- BET1, BET1L, BLZF1, C6orf89, CAMK1G, CASD1, CAV1, CAV2, CAV3, CHPT1, CHST1, CHST10, CHST11, CHST12, CHST13, CHST14, CHST15, CHST3, CHST4, CHST5, CHST6, CHST7, CHST8, CHST9, CLCN5, CLEC2B, CLN3, CLSTN1, CLSTN2, CLSTN3, CNIH1, COG1, COG2, COG4, COG5, COG6, COG7, COG8, COPA, COPB1, COPB2, COPE, COPG1, COPG2, COPZ1, COPZ2, CORO7, CRACR2A, CREB3L4, CSPG5
- CUX1, DBNL, DENND5A, DHCR24, DHH, DOP1A, DOP1B, DRD2, DSE, DYNAP, EBAG9, ECE2, EEF1AKMT4-ECE2, EGFR, EMP2, ENTPD4, ENTPD6, ERC1, ERGIC1, EXT1, EXT2, FAM20B, FAM20C, FKRP, FKTN, FNDC3A, FUT10, FUT9, FZD5, GABARAP, GAD2, GAL3ST1, GALNT10, GALNT11, GALNT12, GALNT13, GALNT14, GALNT15, GALNT16, GALNT17, GALNT18, GALNT4, GALNT5, GALNT6, GALNT7, GALNT8, GALNT9, GALNTL6, GASK1B, GBA2
- GBGT1, GBP1, GBP2, GBP3, GBP4, GBP5, GCC1, GCNT1, GCNT2, GCNT3, GCNT4, GCNT7, GFY, GIMAP1, GLCE, GLG1, GLIPR2, GNPNAT1, GNPTAB, GOLGA1, GOLGA4, GOLGA5, GOLGA7, GOLGA7B, GOLGB1, GOLT1A, GOLT1B, GOPC, GORASP2, GOSR1, GOSR2, GPER1, GPR108, GPR89A, GPR89B, GPSM1, GRM6, HAS2, HAS3, HEPACAM2, HHAT, HID1, HLA-E, HPD, HRAS, HS2ST1, HS3ST2, HS3ST3A1, HS3ST3B1, HS3ST4
- HS3ST5, HS3ST6, ICA1, IFNGR2, IGF2R, IL17RD, IRGM, ITM2B, KDELR1, KDELR2, KDELR3, KIAA0319L, KIF13A, KPNA2, LARGE1, LARGE2, LEPROT, LFNG, LITAF, LLGL1, LMAN1, LMAN2, LMAN2L, LMTK3, LPCAT1, LPCAT2, LRRK2, LST1, LYSET, MAN1A1, MAN1A2, MAN1C1, MAN2A1, MAN2A2, MANEA, MANEAL, MAP4K2, MAPKAP1, MARCHF2, MARCHF4, MARCHF8, MARCHF9, MBTPS1, MBTPS2, MFNG, MGAT1, MGAT2, MGAT3, MGAT4B, MGAT4C
- MGAT4D, MGAT5, MGAT5B, MMD2, MMGT1, MOSPD1, MPHOSPH9, MR1, MTCL2, MTOR, MYMK, NAA60, NAPEPLD, NDFIP1, NDFIP2, NDST2, NDST3, NDST4, NIPAL1, NLRP3, NMNAT2, NRAS, OSBP, OTOF, PANX2, PAQR3, PAQR4, PARM1, PDCD10, PGAP2, PGAP3, PGAP4, PI4K2B, PI4KB, PITPNB, PJA2, PKMYT1, PLA2G4A, PLCE1, PLD1, PLD3, PLPP3, PMEPA1, POMGNT1, PSEN1, PSEN2, PTGES2, PXYLP1, QPCTL, QSOX1
- RAB10, RAB11FIP3, RAB11FIP5, RAB12, RAB14, RAB21, RAB26, RAB29, RAB2A, RAB2B, RAB30, RAB33B, RAB36, RAB40C, RAB6A, RAB6B, RAB9A, RAP1GAP, RASGRP1, RER1, RFNG, RHBDF1, RHEB, RHOU, RIC3, RND3, RNF125, RNF24, ROCK1, RRAS2, RTN1, RTN3, RXYLT1, SACM1L, SCAMP5, SCAP, SCARA3, SCOC, SEC16A, SEC16B, SERINC3, SGMS1, SGMS2, SH3GLB1, SHH, SLC10A7, SLC16A13, SLC30A1, SLC30A10, SLC30A7
- SLC35A1, SLC35A2, SLC35A3, SLC35A4, SLC35A5, SLC35B2, SLC35B3, SLC35C1, SLC35D2, SLC39A13, SLC50A1, SLC9A8, SMPD3, SMPD4, SNAP29, SNAPIN, SORL1, SPPL2B, SPRING1, SREBF1, SREBF2, ST3GAL5, ST3GAL6, ST6GALNAC1, ST6GALNAC2, ST6GALNAC3, ST6GALNAC4, ST6GALNAC5, ST6GALNAC6, ST8SIA1, ST8SIA2, ST8SIA3, ST8SIA4, ST8SIA5, ST8SIA6, STEAP4, STING1, STX10, STX12, STX16, STX18, STX5, STX6, SURF4, SVIP, SYS1, TAPBPL, TLCD3B, TLR9, TMBIM4
- TMC6, TMC8, TMCO1, TMED10, TMEM130, TMEM132A, TMEM165, TMEM167A, TMEM167B, TMEM50B, TMEM59, TMEM59L, TMEM87A, TMEM87B, TMF1, TNFRSF1A, TNKS, TNKS2, TPST1, TPST2, TPTE2, TRAF3IP3, TRAPPC4, TRIM23, UBIAD1, UGCG, UNC50, USO1, USP32, UST, VPS45, VTI1A, WLS, WSCD1, WSCD2, XYLT1, XYLT2, YIF1A, YIF1B, YIPF6, YKT6, ZDHHC12, ZDHHC13, ZDHHC15, ZDHHC17, ZDHHC18, ZDHHC19, ZDHHC2, ZDHHC20, ZDHHC21
- ZDHHC22, ZDHHC23, ZDHHC3, ZDHHC4, ZDHHC7, ZDHHC8, ZDHHC9

Category: Golgi apparatus membrane